Psmg1 (MGI:MGI:1860263)
GO-CAM causal activity model. Organism: Mus musculus.

Annotated activities:
- Psmg1 acts causally upstream of or within proteasome core complex assembly (occurs in brain) [PMID 20498273]
- Psmg1 acts causally upstream of or within cerebellar granule cell precursor proliferation (occurs in cerebellum) [PMID 20498273]
- Psmg1 acts causally upstream of or within proteasome core complex assembly (occurs in liver) [PMID 20498273]
- Psmg1 has proteasome binding [PMID 20498273]